Statin Use in Patients With Chronic Liver Disease and Cirrhosis: Current Evidence and Future Directions
Statin Use in Patients With Chronic Liver Disease and Cirrhosis: Current Evidence and Future Directions. Malek Kreidieh, et al. Gastroenterology Res. 2022 Feb;15(1):1-12. PMC8913022, F3

(a) RhoA/Rho-kinase pathway in hepatic stellate cells. (b) Regulation of RhoA/Rho-kinase pathway by statins in hepatic stellate cells. HMG-CoA: 3-hydroxy-3-methylglutaryl coenzyme A; RhoA: Ras homolog gene family member A.

Text mining of the figure suggests these Homo sapiens genes: RHOA, OPN1MW, OPN1MW2, OPN1MW3, MTG1, ROCK1, ROCK2, TNFSF14, MYH14, MYO6, MYO10, MYO16, MYO19, MYH1, MYH10, MYH11, MYH13, MYH15, MYH16, MYH2, MYH3, MYH4, MYH6, MYH7, MYH7B, MYH8, MYH9, MYO1A, MYO1B, MYO1C, MYO1D, MYO1E, MYO1F, MYO1G, MYO1H, MYO3A, MYO3B, MYO5A, MYO5B, MYO5C, MYO7A, MYO7B, MYO9A, MYO9B, MYO15A, MYO15B, MYO18A, MYO18B, MYL1, MYL3, MYL4, MYL6, MYL6B, MYL10, MYL12A, MYL12B, MYL2, MYL5, MYL7, MYL9, MYL11
